Type: synthetic organic

Targets:
- mGlu1 receptor [Grm1] (antagonist, selective; pIC50 4.2; rat; PMID 10428410)
- mGlu5 receptor [Grm5] (agonist, partial agonist, selective; pEC50 4.3; rat; PMID 10428410)

Ligand: (S)-(+)-CBPG